Caption: a Free energy profiles at 298 K (ΔG298) calculated for the formation of V from 4a. b Free energy profiles at 298 K (ΔG298) calculated for the dissociation of two equivalent of NCO− from V to yield A.
Paper: Direct synthesis of cyanate anion from dinitrogen catalysed by molybdenum complexes bearing pincer-type ligand. Takayuki Itabashi, et al. Nat Commun. 2022;13:6161. PMC9592615, F6
Pathway figure: Possible reaction pathway for the conversion of isocyanate complex 4a to dimolybdenum complex A
